GLE2 (SGD:S000000909)
Organism: Saccharomyces cerevisiae S288C
Type: Gene Ontology causal activity model

Annotated activities:
- GLE2 acts in post-transcriptional tethering of RNA polymerase II gene DNA at nuclear periphery [PMID 20932479]
- GLE2 acts in transcription-dependent tethering of RNA polymerase II gene DNA at nuclear periphery [PMID 20098417]
- GLE2 acts in regulation of mRNA export from nucleus in response to heat stress [PMID 15210706]
- GLE2 acts in poly(A)+ mRNA export from nucleus [PMID 8970155]
- GLE2 acts in nuclear pore localization [PMID 9725905]
- GLE2 has no recorded molecular function [GO_REF:0000015]
Other statements:
- GLE2 (located in cytoplasm) [PMID 15210706]
- GLE2 (part of nuclear pore) [PMID 8970155]